Saccharomyces cerevisiae S288C: enzymatic reactions outside pathways, EC 1.8

Source: YeastPathways

Reactions:
- a [protein]-L-methionine + an oxidized thioredoxin + H2O <=> a protein-L-methionine-(S)-S-oxide + a reduced thioredoxin (EC 1.8.4.11; RXN-8668)
   enzyme: peptide-methionine (S)-S-oxide reductase, encoded by MXR1 (YER042W)
- an [apo BCAA dehydrogenase E2 protein] N6-dihydrolipoyl-L-lysine + NAD+ <=> a [BCAA dehydrogenase E2 protein] N6-lipoyl-L-lysine + NADH + H+ (EC 1.8.1.4; RXN-7719)
   enzyme: dihydrolipoamide dehydrogenase, encoded by LPD1 (YFL018C)
- a protein-L-methionine-(R)-S-oxide + a reduced thioredoxin => a [protein]-L-methionine + an oxidized thioredoxin + H2O (EC 1.8.4.12; 1.8.4.12-RXN)
   enzyme: peptide-methionine (R)-S-oxide reductase, encoded by MXR2 (YCL033C)
- a [lipoyl-carrier protein]-N6-[(R)-dihydrolipoyl]-L-lysine + NAD+ => a [lipoyl-carrier protein]-N6-[(R)-lipoyl]-L-lysine + NADH + H+ (EC 1.8.1.4; 1.8.1.4-RXN)
   enzyme: dihydrolipoamide dehydrogenase, encoded by LPD1 (YFL018C)
- oxygen + 2 R'C(R)SH => R'C(R)S-S(R)CR' + hydrogen peroxide (EC 1.8.3.2; THIOL-OXIDASE-RXN)
   enzyme: thiol oxidase, encoded by ERO1 (YML130C); cofactors: FAD; Km oxygen 4 µM; evidence: experimental, PMID 16407158
- a [peroxiredoxin]-(S-hydroxy-S-oxocysteine) + ATP + a protein with reduced L-cysteine residues => a [peroxiredoxin]-(S-hydroxycysteine) + ADP + phosphate + a protein with a disulfide bond + H+ (EC 1.8.98.2; 1.8.98.2-RXN)
   enzyme: SulfiRedoXin, encoded by SRX1 (YKL086W)
- L-dehydro-ascorbate + 2 glutathione => L-ascorbate + glutathione disulfide (EC 1.8.5.1; 1.8.5.1-RXN)
   enzyme: glutathione dehydrogenase (ascorbate), encoded by GRX1 (YCL035C)
- 2 glutathione + a protein with a disulfide bond => glutathione disulfide + a protein with reduced L-cysteine residues (EC 1.8.4.2; PRODISULFREDUCT-RXN)
   enzyme: monothiol glutaredoxin, encoded by GRX3 (YDR098C), GRX5 (YPL059W)
   enzyme: protein-disulfide reductase (glutathione), encoded by GRX1 (YCL035C)
